Category: protocadherin
Organism: Homo sapiens
Source: HGNC, functional category of intercellular communication
Parent category: cell adhesion

Members (54):
- PCDHA1, PCDHA10, PCDHA11, PCDHA12, PCDHA13, PCDHA2, PCDHA3, PCDHA4, PCDHA5, PCDHA6, PCDHA7, PCDHA8, PCDHA9, PCDHAC1, PCDHAC2, PCDHB1, PCDHB10, PCDHB11, PCDHB12, PCDHB13, PCDHB14, PCDHB15, PCDHB16, PCDHB18P, PCDHB2, PCDHB3, PCDHB4, PCDHB5, PCDHB6, PCDHB7, PCDHB8, PCDHB9, PCDHGA1, PCDHGA10, PCDHGA11, PCDHGA12, PCDHGA2, PCDHGA3, PCDHGA4, PCDHGA5, PCDHGA6, PCDHGA7, PCDHGA8, PCDHGA9, PCDHGB1, PCDHGB2, PCDHGB3, PCDHGB4, PCDHGB5, PCDHGB6
- PCDHGB7, PCDHGC3, PCDHGC4, PCDHGC5